A compound

Properties
- Formula: C20H34O
- Exact mass: 290.2610
- Mol weight: 290.48

Reactions
- Copal-8-ol diphosphate <=> this compound + Diphosphate (R10276, EC 4.2.3.140)

Pathways
- Diterpenoid biosynthesis (map00904)
- Biosynthesis of secondary metabolites (map01110)

Classification
- Lipids > PR  Prenol lipids > PR01 Isoprenoids > PR0104 C20 isoprenoids (diterpenes) > PR010403 Labdane and halimane diterpenoids

The compound described above: cis-Abienol
KEGG compound C20481
Also called: (12Z)-Labda-12,14-dien-8alpha-ol

Cross-references
- CAS: 25578-83-0
- PubChem: 163312218
